PRH1 (proline-rich protein HaeIII subfamily 1)
Signalling relations curated in SPIKE. Organism: Homo sapiens.

Interacts with: MUC7 (Y2H) [PMID 17145710]